Gluconeogenesis in Stellaria longipes (Longstalk starwort) (Alsine longipes)

Class: Carbohydrate biosynthesis

Member: Triosephosphate isomerase, cytosolic, gene TPI, UniProt P48497, EC 5.3.1.1
  D-glyceraldehyde 3-phosphate = dihydroxyacetone phosphate [RHEA:18585]
  Location: Cytoplasm
